FABP2 (Homo sapiens): relations recorded in Comparative Toxicogenomics Database
Gene-to-gene relations here were derived automatically, often by joining two papers through a shared chemical. They need not mean that one gene acts on the other.

FABP2 has its expression controlled by NR1I2 [PMID 22790967].
FABP2 is affected by 2-palmitoylglycerol [PMID 37199045]; N-methyl-4-phenylpyridinium [PMID 24767308]; aflatoxin M1 [PMID 30928695]; benzo[a]pyrene [PMID 27901495]; copper(II) sulfate [PMID 19549813]; valproic acid [PMID 29501571].